Organism: Sulfurihydrogenibium sp. (strain YO3AOP1)

Sub-pathway: protoheme from protoporphyrin-IX
Step 1 of 1: Ferrochelatase, gene hemH (SYO3AOP1_0845), UniProt B2V955, EC 4.98.1.1
  heme b + 2 H(+) = protoporphyrin IX + Fe(2+) [RHEA:22584]
  Location: Cytoplasm
  Function: Catalyzes the ferrous insertion into protoporphyrin IX.
  Evidence for the pathway: by sequence model

Pathway: protoheme biosynthesis (porphyrin-containing compound metabolism) in Sulfurihydrogenibium sp. (strain YO3AOP1).
